(R)-pantothenate biosynthesis in Burkholderia ambifaria (strain MC40-6)

Class: Cofactor biosynthesis

Sub-pathway: beta-alanine from L-aspartate
Step 1 of 1: Aspartate 1-decarboxylase, gene panD (BamMC406_2358), UniProt B1YUU0, EC 4.1.1.11
  L-aspartate + H(+) = beta-alanine + CO2 [RHEA:19497]
  Cofactors: pyruvate
  Location: Cytoplasm
  Function: Catalyzes the pyruvoyl-dependent decarboxylation of aspartate to produce beta-alanine.
  Evidence for the pathway: by sequence model

Sub-pathway: (R)-pantothenate from (R)-pantoate and beta-alanine
Step 1 of 1: Pantothenate synthetase, gene panC (BamMC406_2357), UniProt B1YUT9, EC 6.3.2.1
  (R)-pantoate + beta-alanine + ATP = (R)-pantothenate + AMP + diphosphate + H(+) [RHEA:10912]
  Location: Cytoplasm
  Evidence for the pathway: by sequence model
